2 reactions in ModelSEED biochemistry, ordered through shared intermediates.

1. rxn44005 | matairesinol 4'-methyltransferase | S-Adenosyl-L-methionine + Matairesinol <=> S-Adenosyl-homocysteine + H+ + (-)-Arctigenin
2. rxn45864 | matairesinol 4-methyltransferase | S-Adenosyl-L-methionine + Matairesinol <=> S-Adenosyl-homocysteine + H+ + (-)-isoarctigenin

The MetaCyc pathway above is arctigenin and isoarctigenin biosynthesis.
Classes: Lignan Biosynthesis; Phenylpropanoid Derivative Biosynthesis; Secondary Metabolite Biosynthesis